Clonidine
Homo sapiens, Comparative Toxicogenomics Database, MeSH D003000

Clonidine results in increased expression of protein:
- AIFM1, BAD (PMID 28115640)
- GH1 (PMID 2568210)
- POMC (PMID 2455169)
- PRL (PMID 16401171)

Clonidine results in increased activity of protein:
- CASP2, CASP3, CASP8, CASP9 (PMID 28115640)
- REN (PMID 3007707)

Clonidine results in decreased expression of protein:
- APOA1, APOA2 (PMID 2193493)
- BCL2 (PMID 28115640)
- REN (PMID 20833658)

Clonidine results in increased secretion of protein:
- GH1 (PMID 17889730)
- IL10 (PMID 16612254)

Clonidine results in increased expression of mRNA:
- TNFAIP3, TPD52 (PMID 21873647)

Clonidine results in increased expression of:
- GH1 (PMID 707001)

Clonidine results in decreased secretion of protein:
- INS (PMID 707001)

Clonidine results in decreased expression of mRNA:
- PDCD4 (PMID 21873647)

Clonidine results in decreased activity of protein:
- REN (PMID 238481)

Interactions in context:
- Clonidine binds to and results in increased activity of ADRA2A protein (PMID 10217548)
- Clonidine binds to and results in increased activity of ADRA2B protein (PMID 10217548)
- Clonidine binds to and results in increased activity of ADRA2C protein (PMID 10217548)
- Clonidine inhibits the reaction [lipopolysaccharide, E coli O55-B5 results in increased expression of CCL2 protein] (PMID 12107048)
- Clonidine inhibits the reaction [IL1B protein results in increased secretion of CXCL8 protein] (PMID 12065299)
- Clonidine inhibits the reaction [lipopolysaccharide, E coli O55-B5 results in increased expression of CXCL8 protein] (PMID 12107048)
- [CYP2D6 gene polymorphism results in decreased activity of CYP2D6 protein] which results in decreased metabolism of Clonidine (PMID 31585114, 31585114)
- [[CYP2D6 gene polymorphism results in decreased activity of CYP2D6 protein] which results in decreased metabolism of Clonidine] which results in decreased chemical synthesis of 4-hydroxyclonidine (PMID 31585114, 31585114)
- CYP2D6 protein results in increased metabolism of Clonidine (PMID 31585114)
- [CYP2D6 protein results in increased metabolism of Clonidine] which results in increased chemical synthesis of 4-hydroxyclonidine (PMID 31585114)
- L 657743 inhibits the reaction [Clonidine results in increased expression of GH1 protein] (PMID 2568210)
- Clonidine inhibits the reaction [IL1B protein results in increased activity of [RELA protein binds to NFKB1 protein]] (PMID 12065299)
- Clonidine inhibits the reaction [lipopolysaccharide, E coli O55-B5 affects the localization of and results in increased activity of NFKB1 protein] (PMID 12107048)
- [Clonidine results in increased expression of POMC protein] which results in increased susceptibility to Naloxone (PMID 6089027)
- Clonidine inhibits the reaction [lipopolysaccharide, E coli O55-B5 affects the localization of and results in increased activity of RELA protein] (PMID 12107048)
- [Clonidine co-treated with Spironolactone] results in decreased expression of REN protein (PMID 12014310)
- Clonidine inhibits the reaction [SLC22A1 protein results in increased transport of 1-Methyl-4-phenylpyridinium] (PMID 16263091)
- Clonidine inhibits the reaction [SLC22A2 protein results in increased transport of 1-Methyl-4-phenylpyridinium] (PMID 16263091)
- Clonidine inhibits the reaction [SLC22A2 protein results in increased uptake of 4-(4-dimethylaminostyryl)-1-methylpyridinium] (PMID 21599003)
- Clonidine inhibits the reaction [SLC22A3 protein results in increased transport of 1-Methyl-4-phenylpyridinium] (PMID 16263091)
- Clonidine inhibits the reaction [SLC22A3 protein results in increased uptake of 1-Methyl-4-phenylpyridinium analog] (PMID 10966924)
- Clonidine inhibits the reaction [SLC47A1 protein results in increased uptake of 1-Methyl-4-phenylpyridinium] (PMID 22419765)
- Clonidine inhibits the reaction [SLC47A2 protein results in increased uptake of 1-Methyl-4-phenylpyridinium] (PMID 22419765)

Effects on cell and tissue processes:
- Clonidine results in decreased cardiac muscle cell contraction, in Induced Pluripotent Stem Cells, Myocytes, Cardiac (PMID 25538221)
- Clonidine affects cell chemotaxis, in Neutrophils (PMID 9972773)
- Clonidine results in increased detection of oxidative stress, in Liver, Cell Line, Spheroids, Cellular (PMID 36941454)
- [Clonidine results in increased detection of oxidative stress] which results in increased abundance of Reactive Oxygen Species, in Liver, Cell Line, Spheroids, Cellular (PMID 36941454)
- Clonidine results in increased glomerular filtration, in Kidney (PMID 12014310)
- Cimetidine inhibits the reaction [Clonidine results in decreased histamine secretion mediated by immunoglobulin], in Basophils (PMID 2441713)
- Cimetidine inhibits the reaction [Clonidine results in decreased histamine secretion mediated by immunoglobulin], in Mast Cells (PMID 2441713)
- Clonidine results in decreased histamine secretion mediated by immunoglobulin, in Basophils (PMID 2441713)
- Clonidine results in decreased histamine secretion mediated by immunoglobulin, in Mast Cells (PMID 2441713)
- Clonidine affects mitotic G1 phase, in Epithelium, Corneal, Cells, Cultured (PMID 28115640)
- Clonidine results in increased negative regulation of ion transmembrane transporter activity, in Astrocytes, Cells, Cultured (PMID 12485400)
- [Clonidine results in increased negative regulation of ion transmembrane transporter activity] which results in decreased uptake of 1-Methyl-4-phenylpyridinium, in Astrocytes, Cells, Cultured (PMID 12485400)
- Clonidine results in increased positive regulation of apoptotic DNA fragmentation, in Epithelium, Corneal, Cells, Cultured (PMID 28115640)
- Clonidine results in increased positive regulation of extrinsic apoptotic signaling pathway via death domain receptors, in Epithelium, Corneal, Cells, Cultured (PMID 28115640)
- Clonidine results in increased positive regulation of membrane permeability, in Epithelium, Corneal, Cells, Cultured, Cell Membrane (PMID 28115640)
- Clonidine results in increased positive regulation of phosphatidylserine exposure on apoptotic cell surface, in Epithelium, Corneal, Cells, Cultured, Cell Membrane (PMID 28115640)
- Clonidine affects positive regulation of urine volume, in Kidney (PMID 20833658)
- Clonidine affects regulation of blood pressure, in Cardiovascular System (PMID 519960, 8400091, 9708663)
- [Clonidine co-treated with Phenoxybenzamine] results in decreased regulation of blood pressure, in Blood Vessels (PMID 6822028)
- Clonidine inhibits the reaction [Desflurane results in increased regulation of blood pressure], in Cardiovascular System (PMID 7992902)
- Clonidine promotes the reaction [Chlorthalidone results in decreased regulation of blood pressure], in Cardiovascular System (PMID 1164125)
- [Clonidine results in decreased abundance of Aldosterone] which results in decreased regulation of blood pressure, in Cardiovascular System (PMID 998518)
- Clonidine results in decreased regulation of blood pressure, in Cardiovascular System (PMID 10867980, 11510750, 12566871)
- Clonidine results in decreased regulation of blood pressure, in Blood Vessels (PMID 1872724, 6337028, 6822028)
- Clonidine results in decreased regulation of blood pressure, in Kidney (PMID 7837211)
- Enflurane affects the reaction [Clonidine affects regulation of blood pressure], in Cardiovascular System (PMID 8400091)
- Hydrochlorothiazide promotes the reaction [Clonidine results in decreased regulation of blood pressure], in Cardiovascular System (PMID 6599488, 779587)
- Minoxidil promotes the reaction [Clonidine results in decreased regulation of blood pressure], in Blood Vessels (PMID 6337028)
- Clonidine affects regulation of cardiac muscle cell contraction, in Pluripotent Stem Cells, Myocytes, Cardiac (PMID 25237062)
- Clonidine results in increased regulation of cell cycle, in Epithelium, Corneal, Cells, Cultured (PMID 28115640)
- Clonidine affects regulation of heart rate, in Cardiovascular System (PMID 3316304, 6337029, 9708663)
- Clonidine affects the reaction [[Atropine co-treated with Propofol] results in increased regulation of heart rate], in Cardiovascular System (PMID 16167790)
- Clonidine inhibits the reaction [[Atropine co-treated with Neostigmine] results in increased regulation of heart rate], in Cardiovascular System (PMID 9637644)
- Clonidine inhibits the reaction [Desflurane results in increased regulation of heart rate], in Cardiovascular System (PMID 7992902)
- Clonidine results in decreased regulation of heart rate, in Heart (PMID 12651645, 6337028)
- Clonidine results in decreased regulation of heart rate, in Cardiovascular System (PMID 10195508, 11479482, 15883756)
- Minoxidil inhibits the reaction [Clonidine results in decreased regulation of heart rate], in Heart (PMID 6337028)
- Clonidine affects regulation of mitochondrial membrane potential, in Epithelium, Corneal, Cells, Cultured, Mitochondria, Mitochondrial Membranes (PMID 28115640)
- Clonidine affects renal sodium excretion, in Kidney (PMID 20833658)
- [Clonidine co-treated with Spironolactone] results in increased renal sodium excretion, in Kidney (PMID 12014310)
- Clonidine results in decreased renal sodium excretion, in Kidney (PMID 16391172, 7837211)
- Clonidine affects vasoconstriction, in Forearm (PMID 8363071)
- Clonidine results in increased vasoconstriction, in Forearm (PMID 15802370)
- Clonidine results in increased vasoconstriction, in Skin (PMID 16037407)
- Prazosin affects the reaction [Clonidine results in increased vasoconstriction], in Forearm (PMID 15802370)
- Aspirin inhibits the reaction [Clonidine results in increased vasodilation], in Skin (PMID 16037407)
- Clonidine results in increased vasodilation, in Skin (PMID 16037407)
